MNXR179673: R_Bc26

Reaction: (E)-4-coumaroyl alcohol (MNXM1368977) = 4-Coumaryl alcohol_biomass (MNXM486771)
Not balanced or not checked.
Compounds:
- (E)-4-coumaroyl alcohol (MNXM1368977; chebi:64555), C9H10O2, charge 0, SMILES OC/C=C/C1=CC=C(O)C=C1
- 4-Coumaryl alcohol_biomass (MNXM486771; seedM:cpd29749)

The same reaction in each source database:
- ModelSEED rxn31133 (R_Bc26): p-Coumaryl alcohol = 4-Coumaryl alcohol_biomass
